Organism: Homo sapiens
Assembly: Heterodecamer

Components:
- VCP (Transitional endoplasmic reticulum ATPase, UniProt P55072), 6 copies
- DERL1 (Derlin-1, UniProt Q9BUN8), 4 copies

EC: 3.6.4.6
Rhea reactions: RHEA:13065
PDB structures: 7Y4W, 7Y53, 7Y59, 7CZB, 5GLF
EMDB maps: EMD-33608, EMD-33611, EMD-33613, EMD-30508
Evidence: physical interaction evidence used in manual assertion (ECO:0000353); intact:EBI-15930651
References: PMID 37831771, PMID 33658201, PMID 28819009, PMID 18208387, PMID 21914798

Complex: VCP-DERL1 AAA ATPase complex
Complex Portal accession: CPX-8570

A type II AAA ATPase that is involved in the dislocation/extraction step of its substrate proteins from cellular structures or multiprotein complexes into the cytosol where they are largely degraded by the proteasome. Part of the endoplasmic reticulum-associated degradation (ERAD) for misfolded lumenal proteins A transmembrane channel formed by tetrameric DERL1 provides a pathway for large ERAD substrates to exit the endoplasmic reticulum membrane driven by coordinated movement in both DERL1 and VCP.

Properties: MW =0.72MDa VCP has two AAA domains, D1 and D2 that form two stacked hexameric rings with a central channel. Substrate proteins are unfolded, or stripped from partners or membranes, by inserting them into the D1 pore and threading them through the central channel followed by ejection from the D2 pore. The active hexamer is in a stair-case configuration that enables threading to be driven by a hand-over-hand mechanism in which ATP hydrolysis in the subunit at the bottom of the VCP spiral triggers the detachment of this subunit from the spiral and induces its reattachment to the substrate peptide at the top.

Gene Ontology: ATPase complex (GO:1904949); endoplasmic reticulum membrane (GO:0005789); cytoplasm (GO:0005737); ubiquitin-dependent protein catabolic process (GO:0006511); ATP binding (GO:0005524); ATPase activity (GO:0016887)